1-(4-chlorobenzoyl)piperazine-2,3-dicarboxylic acid
Aplysia californica, Comparative Toxicogenomics Database, MeSH C045882

Effects on cell and tissue processes:
- 1-(4-chlorobenzoyl)piperazine-2,3-dicarboxylic acid results in decreased evoked excitatory postsynaptic potential, in Ganglia, Invertebrate, Motor Neurons (PMID 7901346)
